Drug: Cerlapirdine hydrochloride (USAN)
KEGG drug D10100

[Properties]
  Formula: C22H23N3O3S. HCl
  Exact mass: 445.1227
  Mol weight: 445.96

[Efficacy]
  Dementia therapeutic agent, Serotonin 5-HT6 receptor antagonist

[Targets]
  HTR6

[Pathways of the targets]
  Calcium signaling pathway (hsa04020)
  Neuroactive ligand-receptor interaction (hsa04080)
  Serotonergic synapse (hsa04726)

[Classification]
  Target-based classification of drugs > G Protein-coupled receptors > Rhodopsin family > Serotonin > HTR6

[Comment]
  Treatment of Alzheimer's disease
  Chemical structure group: DG01337

[Cross-references]
  CAS: 925447-04-7
  PubChem: 135626818
  LigandBox: D10100
